RHEA:32275: 4-hydroxythreonine-4-phosphate dehydrogenase

Enzyme classification: EC 1.1.1.262, 4-hydroxythreonine-4-phosphate dehydrogenase
Equation: 4-(phosphooxy)-L-threonine + NAD(+) = 3-amino-2-oxopropyl phosphate + CO2 + NADH
Left side:
- 4-(phosphooxy)-L-threonine [4-(phosphonatooxy)-L-threonine(2−)]: CHEBI:58452; formula C4H8NO7P, charge -2; SMILES [NH3+][C@H](C(=O)[O-])[C@H](O)COP(=O)([O-])[O-]
- NAD(+) [NAD(1−)]: CHEBI:57540; formula C21H26N7O14P2, charge -1; SMILES NC(=O)c1ccc[n+]([C@@H]2O[C@H](COP(=O)([O-])OP(=O)([O-])OC[C@H]3O[C@@H](n4cnc5c(N)ncnc54)[C@H](O)[C@@H]3O)[C@@H](O)[C@H]2O)c1
Right side:
- 3-amino-2-oxopropyl phosphate [3-ammonio-2-oxopropyl phosphate(1−)]: CHEBI:57279; formula C3H7NO5P, charge -1; SMILES [NH3+]CC(=O)COP(=O)([O-])[O-]
- CO2 [carbon dioxide]: CHEBI:16526; formula CO2, charge 0; SMILES O=C=O
- NADH [NADH(2−)]: CHEBI:57945; formula C21H27N7O14P2, charge -2; SMILES NC(=O)C1=CN([C@@H]2O[C@H](COP(=O)([O-])OP(=O)([O-])OC[C@H]3O[C@@H](n4cnc5c(N)ncnc54)[C@H](O)[C@@H]3O)[C@@H](O)[C@H]2O)C=CC1
Reaction SMILES (left to right): [NH3+][C@H](C(=O)[O-])[C@H](O)COP(=O)([O-])[O-].NC(=O)C1=CC=C[N+]([C@@H]2O[C@H](COP(=O)([O-])OP(=O)([O-])OC[C@H]3O[C@@H](N4C=NC5=C4N=CN=C5N)[C@H](O)[C@@H]3O)[C@@H](O)[C@H]2O)=C1>>[NH3+]CC(=O)COP(=O)([O-])[O-].O=C=O.NC(=O)C1=CN([C@@H]2O[C@H](COP(=O)([O-])OP(=O)([O-])OC[C@H]3O[C@@H](N4C=NC5=C4N=CN=C5N)[C@H](O)[C@@H]3O)[C@@H](O)[C@H]2O)C=CC1
Status: approved, chemically balanced.
Gene Ontology function: GO:0050570 4-hydroxythreonine-4-phosphate dehydrogenase activity
Cross-references: EcoCyc RXN-13179; MetaCyc RXN-13179; KEGG R05837

Enzymes curated in Swiss-Prot (138 proteins, 136 organisms):
- Escherichia coli (strain K12): pdxA, 4-hydroxythreonine-4-phosphate dehydrogenase (P19624; experimental; PMID:15026039)
- Acidithiobacillus ferrooxidans (strain ATCC 23270 / DSM 14882 / CIP 104768 / NCIMB 8455) (Ferrobacillus ferrooxidans (strain ATCC 23270)): pdxA, 4-hydroxythreonine-4-phosphate dehydrogenase (B7J3R1; by sequence model)
- Acidithiobacillus ferrooxidans (strain ATCC 53993 / BNL-5-31) (Leptospirillum ferrooxidans (ATCC 53993)): pdxA, 4-hydroxythreonine-4-phosphate dehydrogenase (B5EL82; by sequence model)
- Agrobacterium fabrum (strain C58 / ATCC 33970) (Agrobacterium tumefaciens (strain C58)): pdxA, 4-hydroxythreonine-4-phosphate dehydrogenase (Q8UGD4; by sequence model)
- Aquifex aeolicus (strain VF5): pdxA, 4-hydroxythreonine-4-phosphate dehydrogenase (O67019; by similarity)
- Aromatoleum aromaticum (strain DSM 19018 / LMG 30748 / EbN1) (Azoarcus sp. (strain EbN1)): pdxA, 4-hydroxythreonine-4-phosphate dehydrogenase (Q5P7J0; by sequence model)
- Azoarcus olearius: pdxA, 4-hydroxythreonine-4-phosphate dehydrogenase (A1K9J6; by sequence model)
- Bacteroides thetaiotaomicron (strain ATCC 29148 / DSM 2079 / JCM 5827 / CCUG 10774 / NCTC 10582 / VPI-5482 / E50): pdxA, 4-hydroxythreonine-4-phosphate dehydrogenase (Q89ZK3; by similarity)
- Beijerinckia indica subsp. indica (strain ATCC 9039 / DSM 1715 / NCIMB 8712): pdxA, 4-hydroxythreonine-4-phosphate dehydrogenase (B2IDU5; by similarity)
- Bradyrhizobium diazoefficiens (strain JCM 10833 / BCRC 13528 / IAM 13628 / NBRC 14792 / USDA 110): pdxA, 4-hydroxythreonine-4-phosphate dehydrogenase (Q89MT9; by sequence model)
- Brucella melitensis biotype 1 (strain ATCC 23456 / CCUG 17765 / NCTC 10094 / 16M): pdxA, 4-hydroxythreonine-4-phosphate dehydrogenase (P65680; by sequence model)
- Brucella suis biovar 1 (strain 1330): pdxA, 4-hydroxythreonine-4-phosphate dehydrogenase (P65681; by sequence model)
- Burkholderia vietnamiensis (strain G4 / LMG 22486) (Burkholderia cepacia (strain R1808)): pdxA, 4-hydroxythreonine-4-phosphate dehydrogenase (A4JHP8; by sequence model)
- Campylobacter fetus subsp. fetus (strain 82-40): pdxA, 4-hydroxythreonine-4-phosphate dehydrogenase (A0RNS3; by sequence model)
- Campylobacter jejuni (strain RM1221): pdxA, 4-hydroxythreonine-4-phosphate dehydrogenase (Q5HTM4; by sequence model)
- Campylobacter jejuni subsp. jejuni serotype O:2 (strain ATCC 700819 / NCTC 11168): pdxA, 4-hydroxythreonine-4-phosphate dehydrogenase (Q9PN58; by sequence model)
- Campylobacter jejuni subsp. jejuni serotype O:23/36 (strain 81-176): pdxA, 4-hydroxythreonine-4-phosphate dehydrogenase (A1W0M2; by sequence model)
- Campylobacter jejuni subsp. jejuni serotype O:6 (strain 81116 / NCTC 11828): pdxA, 4-hydroxythreonine-4-phosphate dehydrogenase (A8FMU4; by sequence model)
- Caulobacter vibrioides (strain ATCC 19089 / CIP 103742 / CB 15) (Caulobacter crescentus): pdxA, 4-hydroxythreonine-4-phosphate dehydrogenase (Q9A7N4; by sequence model)
- Chromobacterium violaceum (strain ATCC 12472 / DSM 30191 / JCM 1249 / CCUG 213 / NBRC 12614 / NCIMB 9131 / NCTC 9757 / MK): pdxA, 4-hydroxythreonine-4-phosphate dehydrogenase (Q7NQA9; by sequence model)
- Citrobacter koseri (strain ATCC BAA-895 / CDC 4225-83 / SGSC4696): pdxA, 4-hydroxythreonine-4-phosphate dehydrogenase (A8ALP8; by sequence model)
- Colwellia psychrerythraea (strain 34H / ATCC BAA-681) (Vibrio psychroerythus): pdxA, 4-hydroxythreonine-4-phosphate dehydrogenase (Q47VJ9; by sequence model)
- Cupriavidus pinatubonensis (strain JMP 134 / LMG 1197) (Cupriavidus necator (strain JMP 134)): pdxA, 4-hydroxythreonine-4-phosphate dehydrogenase (Q475Q2; by sequence model)
- Desulfatibacillum aliphaticivorans: pdxA, 4-hydroxythreonine-4-phosphate dehydrogenase (B8FEI1; by sequence model)
- Desulforapulum autotrophicum (strain ATCC 43914 / DSM 3382 / VKM B-1955 / HRM2) (Desulfobacterium autotrophicum): pdxA, 4-hydroxythreonine-4-phosphate dehydrogenase (C0QBU5; by sequence model)
- Desulfosudis oleivorans (strain DSM 6200 / JCM 39069 / Hxd3) (Desulfococcus oleovorans): pdxA, 4-hydroxythreonine-4-phosphate dehydrogenase (A8ZUN0; by sequence model)
- Ectopseudomonas mendocina (strain ymp) (Pseudomonas mendocina): pdxA, 4-hydroxythreonine-4-phosphate dehydrogenase (A4XZJ3; by sequence model)
- Enterobacter agglomerans (Erwinia herbicola) (Pantoea agglomerans): pdxA, 4-hydroxythreonine-4-phosphate dehydrogenase (Q47824)
- Enterobacter sp. (strain 638): pdxA, 4-hydroxythreonine-4-phosphate dehydrogenase (A4W6F8; by sequence model)
- Erwinia tasmaniensis (strain DSM 17950 / CFBP 7177 / CIP 109463 / NCPPB 4357 / Et1/99): pdxA, 4-hydroxythreonine-4-phosphate dehydrogenase (B2VGP9; by sequence model)
- Erythrobacter litoralis (strain HTCC2594): pdxA, 4-hydroxythreonine-4-phosphate dehydrogenase (Q2N8X0; by sequence model)
- Escherichia coli (strain 55989 / EAEC): pdxA, 4-hydroxythreonine-4-phosphate dehydrogenase (B7L4H5; by sequence model)
- Escherichia coli (strain ATCC 8739 / DSM 1576 / NBRC 3972 / NCIMB 8545 / WDCM 00012 / Crooks): pdxA, 4-hydroxythreonine-4-phosphate dehydrogenase (B1IRC4; by sequence model)
- Escherichia coli (strain K12 / DH10B): pdxA, 4-hydroxythreonine-4-phosphate dehydrogenase (B1XC53; by sequence model)
- Escherichia coli (strain K12 / MC4100 / BW2952): pdxA, 4-hydroxythreonine-4-phosphate dehydrogenase (C4ZPX8; by sequence model)
- Escherichia coli (strain SE11): pdxA, 4-hydroxythreonine-4-phosphate dehydrogenase (B6HZ33; by sequence model)
- Escherichia coli (strain SMS-3-5 / SECEC): pdxA, 4-hydroxythreonine-4-phosphate dehydrogenase (B1LFY8; by sequence model)
- Escherichia coli O139:H28 (strain E24377A / ETEC): pdxA, 4-hydroxythreonine-4-phosphate dehydrogenase (A7ZHE5; by sequence model)
- Escherichia coli O157:H7: pdxA, 4-hydroxythreonine-4-phosphate dehydrogenase (P58713; by sequence model)
- Escherichia coli O157:H7 (strain EC4115 / EHEC): pdxA, 4-hydroxythreonine-4-phosphate dehydrogenase (B5YZ90; by sequence model)
- Escherichia coli O17:K52:H18 (strain UMN026 / ExPEC): pdxA, 4-hydroxythreonine-4-phosphate dehydrogenase (B7N7S7; by sequence model)
- Escherichia coli O6:H1 (strain CFT073 / ATCC 700928 / UPEC): pdxA, 4-hydroxythreonine-4-phosphate dehydrogenase (Q8FL95; by sequence model)
- Escherichia coli O7:K1 (strain IAI39 / ExPEC): pdxA, 4-hydroxythreonine-4-phosphate dehydrogenase (B7NHF8; by sequence model)
- Escherichia coli O8 (strain IAI1): pdxA, 4-hydroxythreonine-4-phosphate dehydrogenase (B7M0E9; by sequence model)
- Escherichia coli O81 (strain ED1a): pdxA, 4-hydroxythreonine-4-phosphate dehydrogenase (B7MNR1; by sequence model)
- Escherichia coli O9:H4 (strain HS): pdxA, 4-hydroxythreonine-4-phosphate dehydrogenase (A7ZW04; by sequence model)
- Escherichia fergusonii (strain ATCC 35469 / DSM 13698 / CCUG 18766 / IAM 14443 / JCM 21226 / LMG 7866 / NBRC 102419 / NCTC 12128 / CDC 0568-73): pdxA, 4-hydroxythreonine-4-phosphate dehydrogenase (B7LVS5; by sequence model)
- Geobacter metallireducens (strain ATCC 53774 / DSM 7210 / GS-15): pdxA, 4-hydroxythreonine-4-phosphate dehydrogenase (Q39Q58; by sequence model)
- Gloeothece citriformis (strain PCC 7424) (Cyanothece sp. (strain PCC 7424)): pdxA, 4-hydroxythreonine-4-phosphate dehydrogenase (B7KAA8; by sequence model)
- Gluconobacter oxydans (strain 621H) (Gluconobacter suboxydans): pdxA, 4-hydroxythreonine-4-phosphate dehydrogenase (Q5FNS3; by sequence model)
- Helicobacter acinonychis (strain Sheeba): pdxA, 4-hydroxythreonine-4-phosphate dehydrogenase (Q17ZN0; by sequence model)
- Helicobacter pylori (strain ATCC 700392 / 26695) (Campylobacter pylori): pdxA, 4-hydroxythreonine-4-phosphate dehydrogenase (O26103; by sequence model)
- Helicobacter pylori (strain DSM 105292 / G27): pdxA, 4-hydroxythreonine-4-phosphate dehydrogenase (B5Z9L3; by sequence model)
- Helicobacter pylori (strain HPAG1): pdxA, 4-hydroxythreonine-4-phosphate dehydrogenase (Q1CR24; by sequence model)
- Helicobacter pylori (strain J99 / ATCC 700824) (Campylobacter pylori J99): pdxA, 4-hydroxythreonine-4-phosphate dehydrogenase (Q9ZJ28; by sequence model)
- Helicobacter pylori (strain P12): pdxA, 4-hydroxythreonine-4-phosphate dehydrogenase (B6JP92; by sequence model)
- Helicobacter pylori (strain Shi470): pdxA, 4-hydroxythreonine-4-phosphate dehydrogenase (B2UVZ9; by sequence model)
- Herminiimonas arsenicoxydans: pdxA, 4-hydroxythreonine-4-phosphate dehydrogenase (A4G255; by sequence model)
- Hydrogenobaculum sp. (strain Y04AAS1): pdxA, 4-hydroxythreonine-4-phosphate dehydrogenase (B4U950; by similarity)
- Janthinobacterium sp. (strain Marseille) (Minibacterium massiliensis): pdxA, 4-hydroxythreonine-4-phosphate dehydrogenase (A6SV12; by sequence model)
- Maricaulis maris (strain MCS10) (Caulobacter maris): pdxA, 4-hydroxythreonine-4-phosphate dehydrogenase (Q0AQC2; by sequence model)
- Marinobacter nauticus (strain ATCC 700491 / DSM 11845 / VT8) (Marinobacter aquaeolei): pdxA, 4-hydroxythreonine-4-phosphate dehydrogenase (A1U6F9; by sequence model)
- Mesorhizobium japonicum (strain LMG 29417 / CECT 9101 / MAFF 303099) (Mesorhizobium loti (strain MAFF 303099)): pdxA, 4-hydroxythreonine-4-phosphate dehydrogenase (Q984S6; by sequence model)
- Methylococcus capsulatus (strain ATCC 33009 / NCIMB 11132 / Bath): pdxA, 4-hydroxythreonine-4-phosphate dehydrogenase (Q3V8A3; by sequence model)
- Methylorubrum extorquens (strain CM4 / NCIMB 13688) (Methylobacterium extorquens): pdxA, 4-hydroxythreonine-4-phosphate dehydrogenase (B7KYJ1; by sequence model)
- Methylorubrum extorquens (strain PA1) (Methylobacterium extorquens): pdxA, 4-hydroxythreonine-4-phosphate dehydrogenase (A9VXC3; by sequence model)
- Methylorubrum populi (strain ATCC BAA-705 / NCIMB 13946 / BJ001) (Methylobacterium populi): pdxA, 4-hydroxythreonine-4-phosphate dehydrogenase (B1ZAJ4; by sequence model)
- Neisseria meningitidis serogroup A / serotype 4A (strain DSM 15465 / Z2491): pdxA, 4-hydroxythreonine-4-phosphate dehydrogenase (Q9JX42; by sequence model)
- Neisseria meningitidis serogroup B (strain ATCC BAA-335 / MC58): pdxA, 4-hydroxythreonine-4-phosphate dehydrogenase (Q9K1F9; by sequence model)
- Nostoc sp. (strain PCC 7120 / SAG 25.82 / UTEX 2576): pdxA, 4-hydroxythreonine-4-phosphate dehydrogenase (P58711; by sequence model)
- Novosphingobium aromaticivorans (Sphingomonas aromaticivorans): Putative 4-hydroxythreonine-4-phosphate dehydrogenase (O85987; by similarity)
- Paracoccus denitrificans (strain Pd 1222): pdxA, 4-hydroxythreonine-4-phosphate dehydrogenase (A1B0G5; by sequence model)
- Pasteurella multocida (strain Pm70): PM1650, Putative 4-hydroxythreonine-4-phosphate dehydrogenase (Q9CKG8; by similarity)
- Persephonella marina (strain DSM 14350 / EX-H1): pdxA, 4-hydroxythreonine-4-phosphate dehydrogenase (C0QTA7; by sequence model)
- Prosthecochloris aestuarii (strain DSM 271 / SK 413): pdxA, 4-hydroxythreonine-4-phosphate dehydrogenase (B4S6L0; by similarity)
- Pseudoalteromonas atlantica (strain T6c / ATCC BAA-1087): pdxA, 4-hydroxythreonine-4-phosphate dehydrogenase (Q15QB2; by sequence model)
- Pseudoalteromonas translucida (strain TAC 125): pdxA, 4-hydroxythreonine-4-phosphate dehydrogenase (Q3IFD2; by sequence model)
- Pseudomonas aeruginosa (strain ATCC 15692 / DSM 22644 / CIP 104116 / JCM 14847 / LMG 12228 / 1C / PRS 101 / PAO1): PA2212, Putative 4-hydroxythreonine-4-phosphate dehydrogenase 2 (Q9I1Q5; by similarity); pdxA, 4-hydroxythreonine-4-phosphate dehydrogenase (Q9I5U4; by sequence model)
- Pseudomonas putida (strain ATCC 47054 / DSM 6125 / CFBP 8728 / NCIMB 11950 / KT2440): pdxA, 4-hydroxythreonine-4-phosphate dehydrogenase (Q88QT5; by sequence model)
- Pseudomonas syringae pv. tomato (strain ATCC BAA-871 / DC3000): pdxA, 4-hydroxythreonine-4-phosphate dehydrogenase (Q88A45; by sequence model)
- Ralstonia nicotianae (strain ATCC BAA-1114 / GMI1000) (Ralstonia solanacearum): pdxA, 4-hydroxythreonine-4-phosphate dehydrogenase (P58714; by sequence model)
- Rhizobium meliloti (strain 1021) (Ensifer meliloti) (Sinorhizobium meliloti): pdxA, 4-hydroxythreonine-4-phosphate dehydrogenase (Q92QZ0; by sequence model); RB1464, Putative 4-hydroxythreonine-4-phosphate dehydrogenase 2 (Q92TP3; by similarity)
- Rhodopirellula baltica (strain DSM 10527 / NCIMB 13988 / SH1): pdxA, 4-hydroxythreonine-4-phosphate dehydrogenase (Q7UMZ2; by similarity)
- Rhodopseudomonas palustris (strain ATCC BAA-98 / CGA009): pdxA, 4-hydroxythreonine-4-phosphate dehydrogenase (Q3V7R9; by sequence model)
- Rhodopseudomonas palustris (strain TIE-1): pdxA, 4-hydroxythreonine-4-phosphate dehydrogenase (B3Q9S3; by sequence model)
- Roseobacter denitrificans (strain ATCC 33942 / OCh 114) (Erythrobacter sp. (strain OCh 114)) (Roseobacter denitrificans): pdxA, 4-hydroxythreonine-4-phosphate dehydrogenase (Q164G2; by sequence model)
- Ruegeria sp. (strain TM1040) (Silicibacter sp.): pdxA, 4-hydroxythreonine-4-phosphate dehydrogenase (Q1GI38; by sequence model)
- Saccharophagus degradans (strain 2-40 / ATCC 43961 / DSM 17024): pdxA, 4-hydroxythreonine-4-phosphate dehydrogenase (Q21MS9; by sequence model)
- Salmonella arizonae (strain ATCC BAA-731 / CDC346-86 / RSK2980): pdxA, 4-hydroxythreonine-4-phosphate dehydrogenase (A9MQG1; by sequence model)
- Salmonella typhi: pdxA, 4-hydroxythreonine-4-phosphate dehydrogenase (P58715; by sequence model)
- Salmonella typhimurium (strain LT2 / SGSC1412 / ATCC 700720): pdxA, 4-hydroxythreonine-4-phosphate dehydrogenase (P58717; by sequence model)
- Serratia proteamaculans (strain 568): pdxA, 4-hydroxythreonine-4-phosphate dehydrogenase (A8G9P1; by sequence model)
- Shewanella denitrificans (strain OS217 / ATCC BAA-1090 / DSM 15013): pdxA, 4-hydroxythreonine-4-phosphate dehydrogenase (Q12K60; by sequence model)
- Shewanella frigidimarina (strain NCIMB 400): pdxA, 4-hydroxythreonine-4-phosphate dehydrogenase (Q07YJ9; by sequence model)
- Shewanella oneidensis (strain ATCC 700550 / JCM 31522 / CIP 106686 / LMG 19005 / NCIMB 14063 / MR-1): pdxA, 4-hydroxythreonine-4-phosphate dehydrogenase (Q8EB94; by sequence model)
- Shigella boydii serotype 18 (strain CDC 3083-94 / BS512): pdxA, 4-hydroxythreonine-4-phosphate dehydrogenase (B2U260; by sequence model)
- Shigella boydii serotype 4 (strain Sb227): pdxA, 4-hydroxythreonine-4-phosphate dehydrogenase (Q326I1; by sequence model)
- Shigella dysenteriae serotype 1 (strain Sd197): pdxA, 4-hydroxythreonine-4-phosphate dehydrogenase (Q32K42; by sequence model)
- Shigella flexneri: pdxA, 4-hydroxythreonine-4-phosphate dehydrogenase (Q83SQ1; by sequence model)
- Shigella flexneri serotype 5b (strain 8401): pdxA, 4-hydroxythreonine-4-phosphate dehydrogenase (Q0T8E3; by sequence model)
- Shigella sonnei (strain Ss046): pdxA, 4-hydroxythreonine-4-phosphate dehydrogenase (Q3Z5V7; by sequence model)
- Sodalis glossinidius (strain morsitans): pdxA, 4-hydroxythreonine-4-phosphate dehydrogenase (Q2NVX5; by sequence model)
- Stenotrophomonas maltophilia (strain K279a): pdxA, 4-hydroxythreonine-4-phosphate dehydrogenase (B2FPG6; by sequence model)
- Stenotrophomonas maltophilia (strain R551-3): pdxA, 4-hydroxythreonine-4-phosphate dehydrogenase (B4SK42; by sequence model)
- Stutzerimonas stutzeri (strain A1501) (Pseudomonas stutzeri): pdxA, 4-hydroxythreonine-4-phosphate dehydrogenase (A4VHI1; by sequence model)
- Sulfurihydrogenibium sp. (strain YO3AOP1): pdxA, 4-hydroxythreonine-4-phosphate dehydrogenase (B2V9E6; by similarity)
- Sulfurimonas denitrificans (strain ATCC 33889 / DSM 1251) (Thiomicrospira denitrificans (strain ATCC 33889 / DSM 1251)): pdxA, 4-hydroxythreonine-4-phosphate dehydrogenase (Q30S58; by sequence model)
- Synechococcus sp. (strain JA-2-3B'a(2-13)) (Cyanobacteria bacterium Yellowstone B-Prime): pdxA, 4-hydroxythreonine-4-phosphate dehydrogenase (Q2JKQ8; by sequence model)
- Synechococcus sp. (strain JA-3-3Ab) (Cyanobacteria bacterium Yellowstone A-Prime): pdxA, 4-hydroxythreonine-4-phosphate dehydrogenase (Q2JSC8; by sequence model)
- Synechococcus sp. (strain RCC307): pdxA, 4-hydroxythreonine-4-phosphate dehydrogenase (A5GPX7; by sequence model)
- Synechocystis sp. (strain ATCC 27184 / PCC 6803 / Kazusa): pdxA, 4-hydroxythreonine-4-phosphate dehydrogenase (Q55982; by sequence model)
- Syntrophobacter fumaroxidans (strain DSM 10017 / MPOB): pdxA, 4-hydroxythreonine-4-phosphate dehydrogenase (A0LIN6; by sequence model)
- Thermosynechococcus vestitus (strain NIES-2133 / IAM M-273 / BP-1): pdxA, 4-hydroxythreonine-4-phosphate dehydrogenase (Q8DHB4; by sequence model)
- Thioalkalivibrio sulfidiphilus (strain HL-EbGR7): pdxA, 4-hydroxythreonine-4-phosphate dehydrogenase (B8GMX6; by sequence model)
- Trichlorobacter lovleyi (strain ATCC BAA-1151 / DSM 17278 / SZ) (Geobacter lovleyi): pdxA, 4-hydroxythreonine-4-phosphate dehydrogenase (B3E252; by sequence model)
- Vibrio cholerae serotype O1 (strain ATCC 39315 / El Tor Inaba N16961): pdxA, 4-hydroxythreonine-4-phosphate dehydrogenase (Q9KUS1; by sequence model)
- Vibrio parahaemolyticus serotype O3:K6 (strain RIMD 2210633): pdxA, 4-hydroxythreonine-4-phosphate dehydrogenase (Q87ST5; by sequence model)
- Vibrio vulnificus (strain CMCP6): pdxA, 4-hydroxythreonine-4-phosphate dehydrogenase (Q8DED3; by sequence model)
- Vibrio vulnificus (strain YJ016): pdxA, 4-hydroxythreonine-4-phosphate dehydrogenase (Q7MP85; by sequence model)
- Wigglesworthia glossinidia brevipalpis: pdxA, 4-hydroxythreonine-4-phosphate dehydrogenase (Q8D3I2; by sequence model)
- Xanthobacter versatilis: pdxA, 4-hydroxythreonine-4-phosphate dehydrogenase (A7IJ81; by sequence model)
- Xanthomonas campestris pv. campestris (strain 8004): pdxA, 4-hydroxythreonine-4-phosphate dehydrogenase (Q4UR40; by sequence model)
- Xanthomonas campestris pv. campestris (strain ATCC 33913 / DSM 3586 / NCPPB 528 / LMG 568 / P 25): pdxA, 4-hydroxythreonine-4-phosphate dehydrogenase (Q8PCE2; by sequence model)
- Xanthomonas campestris pv. campestris (strain B100): pdxA, 4-hydroxythreonine-4-phosphate dehydrogenase (B0RUI2; by sequence model)
- Xanthomonas citri pv. citri (strain 306): pdxA, 4-hydroxythreonine-4-phosphate dehydrogenase (Q8PP24; by sequence model)
- Xanthomonas oryzae pv. oryzae (strain PXO99A): pdxA, 4-hydroxythreonine-4-phosphate dehydrogenase (B2SPT4; by sequence model)
- Xylella fastidiosa (strain 9a5c): pdxA, 4-hydroxythreonine-4-phosphate dehydrogenase (Q9PF39; by sequence model)
- Xylella fastidiosa (strain Temecula1 / ATCC 700964): pdxA, 4-hydroxythreonine-4-phosphate dehydrogenase (Q87AJ1; by sequence model)
- Yersinia enterocolitica serotype O:8 / biotype 1B (strain NCTC 13174 / 8081): pdxA, 4-hydroxythreonine-4-phosphate dehydrogenase (A1JJF5; by sequence model)
- Yersinia pestis: pdxA, 4-hydroxythreonine-4-phosphate dehydrogenase (P58719; by sequence model)
- Yersinia pestis bv. Antiqua (strain Angola): pdxA, 4-hydroxythreonine-4-phosphate dehydrogenase (A9QZY9; by sequence model)
- Yersinia pseudotuberculosis serotype I (strain IP32953): pdxA, 4-hydroxythreonine-4-phosphate dehydrogenase (Q3V7Q4; by sequence model)
- Yersinia pseudotuberculosis serotype IB (strain PB1/+): pdxA, 4-hydroxythreonine-4-phosphate dehydrogenase (B2K488; by sequence model)
- Yersinia pseudotuberculosis serotype O:1b (strain IP 31758): pdxA, 4-hydroxythreonine-4-phosphate dehydrogenase (A7FMC0; by sequence model)
- Yersinia pseudotuberculosis serotype O:3 (strain YPIII): pdxA, 4-hydroxythreonine-4-phosphate dehydrogenase (B1JKY2; by sequence model)
- Zymomonas mobilis subsp. mobilis (strain ATCC 31821 / ZM4 / CP4): pdxA, 4-hydroxythreonine-4-phosphate dehydrogenase (Q5NMX3; by sequence model)

Literature: PMID:15026039, PMID:10225425, PMID:12896974
